Reaction: (R)-carnitine + (9Z)-hexadecenoyl-CoA = Hexadecenoyl carnitine + CoA
Mass and charge balanced.
Compounds:
- (R)-carnitine (MNXM1105737; chebi:16347), C7H15NO3, charge 0, SMILES C[N+](C)(C)C[C@H](O)CC(=O)[O-]
- (9Z)-hexadecenoyl-CoA (MNXM1364251; chebi:61540), C37H60N7O17P3S, charge -4, SMILES CCCCCC/C=C\CCCCCCCC(=O)SCCNC(=O)CCNC(=O)[C@H](O)C(C)(C)COP(=O)([O-])OP(=O)([O-])OC[C@H]1O[C@@H](N2C=NC3=C2N=CN=C3N)[C@H](O)[C@@H]1OP(=O)([O-])[O-]
- Hexadecenoyl carnitine (MNXM1363404; biggM:hdcecrn), C23H43NO4, charge 0, SMILES CCCCCC/C=C\CCCCCCCC(=O)O[C@H](CC(=O)[O-])C[N+](C)(C)C
- CoA (MNXM727276; chebi:57287), C21H32N7O16P3S, charge -4, SMILES CC(C)(COP(=O)([O-])OP(=O)([O-])OC[C@H]1O[C@@H](N2C=NC3=C2N=CN=C3N)[C@H](O)[C@@H]1OP(=O)([O-])[O-])[C@@H](O)C(=O)NCCC(=O)NCCS

The same reaction in each source database:
- BiGG: Coenzyme A + Hexadecenoyl carnitine = L-Carnitine + Hexadecenoyl-CoA (n-C16:1CoA)
- BiGG: L-Carnitine + Hexadecenoyl-CoA (n-C16:1CoA) = Coenzyme A + Hexadecenoyl carnitine

Names: Carnitine O-palmitoyltransferase; C161 transport into the mitochondria; Palmitoyl-CoA:L-carnitine O-palmitoyltransferase Fatty acid metabolism; carnitine O-palmitoyltransferase
EC numbers: 2.3.1.21 (carnitine O-palmitoyltransferase)
Source identifiers: BiGG C161CPT1, BiGG C161CPT2, BiGG r0444
MetaNetX MNXR96387
